Organism: Homo sapiens
Source: CollecTRI2
Regulator class: candidate transcription cofactor
Content: signed links from curated resources and from text mining of abstracts (ExTRI2); counts in brackets are statements of an increase or a decrease

Activated targets (5):
- CASP8 (caspase 8): ExTRI2; PMID 25152123
- HOXA9 (homeobox A9): ExTRI2; PMID 15670842
- COL11A2 (collagen type XI alpha 2 chain): ExTRI2; PMID 25152123
- MYC (MYC proto-oncogene, bHLH transcription factor): ExTRI2 (2 up, 0 down); PMID 24025258, 24025252
- TERT (telomerase reverse transcriptase): ExTRI2; PMID 34489496

Repressed targets (6):
- CDKN1A (cyclin dependent kinase inhibitor 1A): ExTRI2 (3 up, 1 down); PMID 24983498
- MAP2K7 (mitogen-activated protein kinase kinase 7): ExTRI2; PMID 15703833
- MAPK1 (mitogen-activated protein kinase 1): ExTRI2 (1 up, 2 down); PMID 15703833
- NOS3 (nitric oxide synthase 3): ExTRI2 (1 up, 1 down); PMID 31239152
- PPP2CA (protein phosphatase 2 catalytic subunit alpha): ExTRI2; PMID 30719459
- PTPA (protein phosphatase 2 phosphatase activator): ExTRI2 (2 up, 5 down); PMID 35891793, 22245669, 24025252, 21419339, 27244888, 19028839

Targets with no sign in the literature, given a positive sign by the database's default rules (3):
- MAPT (microtubule associated protein tau): ExTRI2; PMID 30767764
- AKT1 (AKT serine/threonine kinase 1): ExTRI2; PMID 22143534
- MAPRE1 (microtubule associated protein RP/EB family member 1): ExTRI2; PMID 15136563

Regulator: SET (SET nuclear proto-oncogene)
